NrdR regulon
Shewanella halifaxensis HAW-EB4, RegPrecise 3

Biological process: Deoxyribonucleotide biosynthesis
Effector: Deoxyribonucleotides
Regulator family: NrdR
Regulator locus tag: Shal_1204
Regulog: NrdR - Shewanellaceae
Regulator type: Transcription factor
Regulation mode: repressor
Size: 5 genes in 2 operons
Method: comparative genomics reconstruction; positions are relative to the first gene's start codon

Regulated operons:
- nrdA-nrdB-SO2417. Sites: ACACCATATATAGTGT at -165 (score 5.2); ACCATATATAGTGTGT at -163 (score 4.2). Genes: nrdA (Shal_2036): Ribonucleotide reductase of class Ia (aerobic), alpha subunit (EC 1.17.4.1); nrdB (Shal_2035): Ribonucleotide reductase of class Ia (aerobic), beta subunit (EC 1.17.4.1); SO2417 (Shal_2034): Ferredoxin.
- nrdD-nrdG. Sites: ACGCCACATATTGTGA at -81 (score 4.1); GCACTATATATAGTGT at -50 (score 5.1). Genes: nrdD (Shal_2692): Ribonucleotide reductase of class III (anaerobic), large subunit (EC 1.17.4.2); nrdG (Shal_2691): Ribonucleotide reductase of class III (anaerobic), activating protein (EC 1.97.1.4).
